RHEA:44536: N-(acetyl)-sphing-4-enine + a 1,2-diacyl-sn-glycero-3-phosphoethanolamine = 1-O-acyl-N-(acetyl)-sphing-4-enine + a 2-acyl-sn-glycero-3-phosphoethanolamine

Left side:
- N-(acetyl)-sphing-4-enine [N-acetylsphingosine]: CHEBI:46979; formula C20H39NO3, charge 0; SMILES CCCCCCCCCCCCC/C=C/[C@@H](O)[C@H](CO)NC(C)=O
- a 1,2-diacyl-sn-glycero-3-phosphoethanolamine [1,2-diacyl-sn-glycero-3-phosphoethanolamine zwitterion]: CHEBI:64612; formula C7H12NO8PR2, charge 0; SMILES [1*]C(=O)OC[C@H](COP(=O)([O-])OCC[NH3+])OC([2*])=O
Right side:
- 1-O-acyl-N-(acetyl)-sphing-4-enine [1-O-acyl-N-acetylsphingosine]: CHEBI:84483; formula C21H38NO4R, charge 0; SMILES *C(=O)OC[C@H](NC(C)=O)[C@H](O)/C=C/CCCCCCCCCCCCC
- a 2-acyl-sn-glycero-3-phosphoethanolamine [2-acyl-sn-glycero-3-phosphoethanolamine zwitterion]: CHEBI:65213; formula C6H13NO7PR, charge 0; SMILES *C(=O)O[C@H](CO)COP(=O)([O-])OCC[NH3+]
Reaction SMILES (left to right): CCCCCCCCCCCCC/C=C/[C@@H](O)[C@H](CO)NC(C)=O.[1*]C(=O)OC[C@H](COP(=O)([O-])OCC[NH3+])OC([2*])=O>>*C(=O)OC[C@H](NC(C)=O)[C@H](O)/C=C/CCCCCCCCCCCCC.*C(=O)O[C@H](CO)COP(=O)([O-])OCC[NH3+]
Status: approved, chemically balanced.
General form of 3 reaction(s):
- 1-hexadecanoyl-2-(9Z-octadecenoyl)-sn-glycero-3-phosphoethanolamine + N-(acetyl)-sphing-4-enine = 2-(9Z-octadecenoyl)-sn-glycero-3-phosphoethanolamine + 1-hexadecanoyl-N-(acetyl)-sphing-4-enine (RHEA:38827)
- 1-hexadecanoyl-2-(9Z,12Z-octadecadienoyl)-sn-glycero-3-phosphoethanolamine + N-(acetyl)-sphing-4-enine = 2-(9Z,12Z)-octadecadienoyl-sn-glycero-3-phosphoethanolamine + 1-hexadecanoyl-N-(acetyl)-sphing-4-enine (RHEA:38831)
- 1-hexadecanoyl-2-(5Z,8Z,11Z,14Z-eicosatetraenoyl)-sn-glycero-3-phosphoethanolamine + N-(acetyl)-sphing-4-enine = 2-(5Z,8Z,11Z,14Z)-eicosatetraenoyl-sn-glycero-3-phosphoethanolamine + 1-hexadecanoyl-N-(acetyl)-sphing-4-enine (RHEA:38843)

Enzymes curated in Swiss-Prot (5 proteins, 5 organisms):
- Mus musculus (Mouse): Pla2g15, Lysosomal phospholipase A and acyltransferase (Q8VEB4; physiological direction left-to-right; experimental; PMID:16837646)
- Bos taurus (Bovine): PLA2G15, Lysosomal phospholipase A and acyltransferase (Q8WMP9; physiological direction left-to-right; by similarity)
- Canis lupus familiaris (Dog) (Canis familiaris): PLA2G15, Lysosomal phospholipase A and acyltransferase (Q6XPZ3; physiological direction left-to-right; by similarity)
- Homo sapiens (Human): PLA2G15, Lysosomal phospholipase A and acyltransferase (Q8NCC3; physiological direction left-to-right; by similarity)
- Rattus norvegicus (Rat): Pla2g15, Lysosomal phospholipase A and acyltransferase (Q675A5; physiological direction left-to-right; by similarity)

Literature: PMID:16837646
